MNXR157965: Paratosyltransferase man(a1-3)par

Reaction: CDP-alpha-D-paratose + Periplasmic O antigen group O:1 3 19 repeat unit on undecaprenyl diphosphate carrier = Periplasmic O antigen group O:2 repeat unit on undecaprenyl diphosphate carrier + CDP
Not balanced or not checked.
Compounds:
- CDP-alpha-D-paratose (MNXM1092684; biggM:cdppar)
- Periplasmic O antigen group O:1 3 19 repeat unit on undecaprenyl diphosphate carrier (MNXM1094350; biggM:udcdpgal_a1_3_rmn_a1_4_man)
- Periplasmic O antigen group O:2 repeat unit on undecaprenyl diphosphate carrier (MNXM1094352; biggM:udcdpgal_a1_3_rmn_a1_4_man_a1_3_par)
- CDP (MNXM1102191; chebi:58069), C9H12N3O11P2, charge -3, SMILES NC1=NC(=O)N([C@@H]2O[C@H](COP(=O)([O-])OP(=O)([O-])[O-])[C@@H](O)[C@H]2O)C=C1

The same reaction in each source database:
- BiGG GTMAN13PAR (Paratosyltransferase man(a1-3)par): CDP C9H12N3O11P2 + H+ + Periplasmic O antigen group O:2 repeat unit on undecaprenyl diphosphate carrier = CDP-alpha-D-paratose + Periplasmic O antigen group O:1 3 19 repeat unit on undecaprenyl diphosphate carrier
